Regulon: ArsR regulon
Organism: Nocardia farcinica IFM 10152
Source: RegPrecise 3
Regulator type: Transcription factor
Regulation mode: repressor
Size: 8 genes in 2 operons
Method: comparative genomics reconstruction; positions are relative to the first gene's start codon
Biological process: Arsenic resistance
Effector: Arsenite; Arsenate
Regulator family: ArsR
Regulator locus tag: pnf2240, nfa24490
Regulog: ArsR - Nocardiaceae

Regulated operons:
Operon arsR-arsB-arsC-arsC-arsC
  Site: TCAATATTGGCGTATGTCGA at -13 (score 6.8)
  arsR (pnf2240): Arsenical resistance operon repressor, ArsR family
  arsB (pnf2250): Arsenate reductase (EC 1.20.4.1)
  arsC (pnf2260): Arsenate reductase (EC 1.20.4.1)
  arsC (pnf2270): Arsenate reductase (EC 1.20.4.1)
  arsC (pnf2280): Arsenate reductase (EC 1.20.4.1)
Operon arsR-arsB-arsC
  Site: TCAATATCGATGCATGTCTA at -13 (score 6.5)
  arsR (nfa24490): Arsenical resistance operon repressor, ArsR family
  arsB (nfa24500): Arsenate reductase (EC 1.20.4.1)
  arsC (nfa24510): Arsenate reductase (EC 1.20.4.1)
